RHEA:24544: protein-lysine 6-oxidase

Enzyme classification: EC 1.4.3.13, protein-lysine 6-oxidase
Equation: L-lysyl-[protein] + O2 + H2O = (S)-2-amino-6-oxohexanoyl-[protein] + H2O2 + NH4(+)
Left side:
- L-lysyl-[protein]: GENERIC:9752; reactive part L-lysine residue (CHEBI:29969)
- O2 [dioxygen]: CHEBI:15379; formula O2, charge 0; SMILES O=O
- H2O [water]: CHEBI:15377; formula H2O, charge 0; SMILES O
Right side:
- (S)-2-amino-6-oxohexanoyl-[protein]: GENERIC:12448; reactive part (S)-2-amino-6-oxohexanoate residue (CHEBI:131803)
- H2O2 [hydrogen peroxide]: CHEBI:16240; formula H2O2, charge 0; SMILES OO
- NH4(+) [ammonium]: CHEBI:28938; formula H4N, charge 1; SMILES [NH4+]
Reaction SMILES (left to right): *N[C@@H](CCCC[NH3+])C(*)=O.O=O.[H]O[H]>>*N[C@@H](CCCC([H])=O)C(*)=O.[H]OO[H].[H][N+]([H])([H])[H]
Status: approved, chemically balanced.
Gene Ontology function: GO:0004720 protein-lysine 6-oxidase activity
Cross-references: MetaCyc PROTEIN-LYSINE-6-OXIDASE-RXN; KEGG R04239

Enzymes curated in Swiss-Prot (26 proteins, 10 organisms):
- Bos taurus (Bovine): LOXL2, Lysyl oxidase homolog 2 (A6H737; by similarity); LOX, Protein-lysine 6-oxidase (P33072; by similarity); LOXL4, Lysyl oxidase homolog 4 (Q8MJ24; by similarity); LOXL1, Lysyl oxidase homolog 1 (Q95L39; experimental; PMID:11684696)
- Gallus gallus (Chicken): LOXL2, Lysyl oxidase homolog 2 (E1C3U7; by similarity); LOX, Protein-lysine 6-oxidase (Q05063; experimental; PMID:1360009)
- Homo sapiens (Human): LOX, Protein-lysine 6-oxidase (P28300; experimental; PMID:26838787, PMID:31152061); LOXL3, Lysyl oxidase homolog 3 (P58215; experimental; PMID:28065600); LOXL1, Lysyl oxidase homolog 1 (Q08397; by similarity); LOXL4, Lysyl oxidase homolog 4 (Q96JB6; experimental; PMID:14551188); LOXL2, Lysyl oxidase homolog 2 (Q9Y4K0; experimental; PMID:20306300, PMID:20439985, PMID:23319596, PMID:29581294)
- Mus musculus (Mouse): Lox, Protein-lysine 6-oxidase (P28301; experimental; PMID:27432961); Loxl2, Lysyl oxidase homolog 2 (P58022; by similarity); Loxl1, Lysyl oxidase homolog 1 (P97873; experimental; PMID:14745449); Loxl4, Lysyl oxidase homolog 4 (Q924C6; by similarity); Loxl3, Lysyl oxidase homolog 3 (Q9Z175; by similarity)
- Danio rerio (Zebrafish) (Brachydanio rerio): loxl2b, Lysyl oxidase homolog 2B (A1L1V4; by similarity); loxl3b, Lysyl oxidase homolog 3B (B8A4W9; by similarity); loxl2a, Lysyl oxidase homolog 2A (F1QQC3; by similarity); loxl3a, Lysyl oxidase homolog 3A (F1RD85; by similarity)
- Pongo abelii (Sumatran orangutan) (Pongo pygmaeus abelii): LOXL2, Lysyl oxidase homolog 2 (Q5RFQ6; by similarity)
- Rattus norvegicus (Rat): Loxl2, Lysyl oxidase homolog 2 (B5DF27; by similarity); Lox, Protein-lysine 6-oxidase (P16636; curator inference; PMID:16432278)
- Sus scrofa (Pig): LOX, Protein-lysine 6-oxidase (P45845; by similarity)
- Xenopus laevis (African clawed frog): loxl2, Lysyl oxidase homolog 2 (Q08B63; by similarity)
- Xenopus tropicalis (Western clawed frog) (Silurana tropicalis): loxl2, Lysyl oxidase homolog 2 (B4F6N6; by similarity)

Literature: PMID:20439985, PMID:20306300, PMID:23319596, PMID:6147351, PMID:4838158, PMID:11779117, PMID:7318, PMID:33171
